marineosin A, marineosin B biosynthetic gene cluster from Streptomyces sp. CNQ-617 (MIBiG BGC0000091)

Organism: Streptomyces sp. CNQ-617 (NCBI taxon 483421)
Biosynthetic class: PKS
Locus: KF711829.1
Annotation: completeness unknown, quality questionable.

Compounds
- marineosin A: C25H35N3O2, 409.2729 Da; SMILES [H][C@]12C[C@H](C)O[C@]3(N=C(C[C@H]3OC)C3=CC=CN3)[C@]1([H])C1=CC=C(CCCCCCC2)N1; bioactivity: cytotoxic; database ids npatlas:NPA013913
- marineosin B: C25H35N3O2, 409.2729 Da; SMILES COC1CC(=NC11OC(C)CC2CCCCCCCC3=CC=C(N3)C12)C1=CC=CN1; bioactivity: cytotoxic; database ids npatlas:NPA012274

Genes, in cluster order
- marD (AHF22840.1): MarD. predicted role: regulatory
- marX (AHF22841.1): MarX. predicted role: biosynthetic, additional; domain order PKS_KS - PKS_KS(Enediyne-KS)
- marW (AHF22842.1): RedW. predicted role: biosynthetic, additional; domains Acyl-CoA_dh_N, Acyl-CoA_dh_M, Acyl-CoA_dh_1
- marY (AHF22843.1): MarY
- marZ (AHF22844.1): MarZ. predicted role: regulatory
- marV (AHF22845.1): MarV
- marU (AHF22846.1): MarU. predicted role: biosynthetic, additional
- marT (AHF22847.1): MarT
- marR (AHF22848.1): MarR. predicted role: biosynthetic, additional; domain order PKS_KS(Iterative-KS)
- marQ (AHF22849.1): MarQ. predicted role: biosynthetic; domain order PP-binding
- marP (AHF22850.1): MarP. predicted role: biosynthetic, additional; domains fabH
- marO (AHF22851.1): MarO. predicted role: biosynthetic; domain order PP-binding
- marN (AHF22852.1): MarN. predicted role: biosynthetic; domain order PP-binding - PP-binding - Aminotran_1_2
- marM (AHF22853.1): MarM. predicted role: biosynthetic; domain order AMP-binding
- marL (AHF22854.1): MarL. predicted role: biosynthetic; domain order CAL_domain - ACP - PKS_KS(Hybrid-KS) - PKS_AT - PKS_PP - Aminotran_1_2
- marK (AHF22855.1): MarK. predicted role: biosynthetic, additional; domain order NAD_binding_4
- marJ (AHF22856.1): MarJ. predicted role: biosynthetic, additional; domain order Thioesterase
- marI (AHF22857.1): MarI. predicted role: biosynthetic, additional
- marH (AHF22858.1): MarH. predicted role: biosynthetic, additional; domains PPDK_N
- marG (AHF22859.1): MarG
- marE (AHF22860.1): MarE. predicted role: biosynthetic, additional
- marA (AHF22861.1): MarA

References: PMID 24575817